Arabidopsis thaliana: enzymatic reactions outside pathways, EC 2.3 (part 1 of 2)

Source: AraCyc

Reactions (part 1 of 2):
- an [E1 ubiquitin-activating enzyme]-S-ubiquitinyl-L-cysteine + a [protein]-L-lysine <=> an [E1 ubiquitin-activating enzyme]-L-cysteine + a [protein]-N6-monoubiquitinyl-L-lysine + H+ (EC 2.3.2.24; RXN-16302)
   enzyme: (E3-independent) E2 ubiquitin-conjugating enzyme, encoded by AT3G15355, AT5G41340, AT1G78870, AT3G13550, AT2G16920, AT2G33770, AT1G53023, AT1G53025, AT5G41700
- an L-arginyl-[tRNAArg] + an N-terminal L-glutamyl-[protein] => a tRNAArg + an N-terminal L-arginiyl-L-glutamyl-[protein] + H+ (EC 2.3.2.8; RXN-17888)
   enzyme: arginyltransferase, encoded by AT5G05700, AT3G11240
- feruloyl-CoA + L-quinate => 4-O-feruloyl-D-quinate + coenzyme A (EC 2.3.1.99; 2.3.1.99-RXN)
   enzyme: quinate O-hydroxycinnamoyltransferase, encoded by AT1G65450
   enzyme: spermidine hydroxycinnamoyl transferase, encoded by AT2G19070; evidence: PMID 19077165. Note: At2G19070 was expressed in E. coli, purified and analyzed for enzyme activity [PMID 19077165]. The recombinant enzyme was shown to specifically acylate spermidine. Neither putrescine nor spermine were effectively acylated. Several hydroxycinnamoyl-CoAs were found to be effective acyl donors. Among them, feruloyl-CoA appeared to be the most preferred donor, followed by caffeoyl-CoA, coumaroyl-CoA and cinnamoyl-CoA. Sinapoyl-CoA was a poor acyl donor and hydroxyferuloyl-CoA was not accepted by the enzyme. At2G19070 is specifically expressed in the anther tapetum cell layers. It is transcriptionally regulated by MS1 (male sterile 1). Mutations in At2G19070 had an impact on pollen grain autofluorescence and pollen wall development [PMID 19077165].
- an N-terminal-L-methionyl-L-tryptophyl-[protein] + acetyl-CoA => an N-terminal Nα-acetyl-L-methionyl-L-tryptophyl-[protein] + coenzyme A + H+ (EC 2.3.1.256; RXN-17857)
   enzyme: N-terminal methionine N(alpha)-acetyltransferase NatC, encoded by AT2G38130, AT2G11000
- a (3R)-3-hydroxyacyl-[acyl-carrier protein] + UDP-3-O-[(3R)-3-hydroxyacyl]-α-D-glucosamine => UDP-2-N,3-O-bis[(3R)-3-hydroxyacyl]-α-D-glucosamine + a soluble [acyl-carrier protein] + H+ (EC 2.3.1.191; RXN-22482)
   enzyme: UDP-3-O-(3-hydroxymyristoyl)glucosamine N-acyltransferase, encoded by AT4G21220, AT4G05210
- taxa-4(20),11-dien-5α-ol + acetyl-CoA => taxa-4(20),11-dien-5-α-yl acetate + coenzyme A (EC 2.3.1.162; 2.3.1.162-RXN)
   enzyme: taxadien-5alpha-ol O-acetyltransferase, encoded by AT3G62160
- an acyl-CoA + acetyl-CoA <=> a 3-oxoacyl-CoA + coenzyme A (EC 2.3.1.16; RXN-20153)
   enzyme: 3-ketoacyl-CoA thiolase 2, peroxisomal, encoded by KAT2 (AT2G33150); located in mitochondrion, peroxisome
   enzyme: 3-ketoacyl-CoA thiolase 1, peroxisomal, encoded by KAT1 (AT1G04710); located in peroxisome; evidence: PMID 15141068. Note: Although the KAT1 protein is predicted to function as a 3-ketoacyl-CoA thiolase based on its sequence, the specific reactions catalyzed by KAT1 and the role that it plays in vivo remain largely uncharacterized. A related protein, KAT2, has been shown to function in wound-induced beta-oxidation and jasmonic acid biosynthesis [PMID 15141068] but kat2 mutants have abnormal phenotypes, including severely reduced germination, that cannot be complemented by normal levels of KAT1 expression suggesting that these genes do not play redundant roles in vivo [PMID 15141068].
   enzyme: 3-ketoacyl-CoA thiolase 5, peroxisomal, encoded by KAT5 (AT5G48880); evidence: PMID 15141068, 11696182, 17120136. Note: Although the KAT5 protein is predicted to function as a 3-ketoacyl-CoA thiolase based on its sequence, the specific reactions catalyzed by KAT5 and the role that it plays in vivo remain largely uncharacterized. A related protein, KAT2, has been shown to function in wound-induced beta-oxidation and jasmonic acid biosynthesis [PMID 15141068]. KAT5 can functionally complement a kat2 mutant if it is expressed under the control of a constitutive promoter suggesting that this enzyme has similar biochemical capabilities [PMID 11696182]. And, the transcript levels of KAT5 rise in response to jasmonic acid and to wounding suggesting that this enzyme may play some role in wounding-induced JA biosynthesis [PMID 15141068]. On the other hand, based on transcript co-expression analyses, there is a competing prediction that KAT5 is involved in flavonoid biosynthesis [PMID 17120136].
   enzyme: acetoacetyl-Co A thiolase, encoded by AACT2 (AT5G48230); evidence: PMID 22332816. Note: AACT2 has acetoacetyl-CoA thiolase activity based on its ability to complement a yeast Δerg10 mutant and in vitro assays using recombinant protein [PMID 22332816]. Compared to its Arabidopsis ortholog, AACT1, it has a 6-fold higher catalytic efficiency in vitro (kcat of 503 +/- 26 vs. 87 +/- 5 min -1) [PMID 22332816]. In Arabidopsis, this enzyme likely plays a major role in providing the necessary acetoacetyl-CoA for the cytosolic mevalonate pathway for isoprenoid production. Consistent with this hypothesis RNAi plants with reduced levels of AACT2 have root phytosterol profiles that differ both qualitatively and quantitatively from wild type plants and accompanying phenotypic abornmalities such as decreased cell number, decreased cell size, increased sterility, and reduced seed yield [PMID 22332816]. In addition, aact2 mutants have defects in embryogenesis and male gamete formation. The transcript expression pattern of AACT2 correlates with many of the observed phenotypic defects as high levels of AACT2 promoter-driven GUS expression can be detected in root tips, top stems, young leaves, and anthers. Its protein levels also seem to be higher that that of AACT1 in most parts of the plant [PMID 22332816].
   enzyme: acetoacetyl-CoA thiolase, encoded by AACT1 (AT5G47720); evidence: PMID 22332816. Note: AACT1 has acetoacetyl-CoA thiolase activity based on its ability to complement a yeast Δerg10 mutant and in vitro assays using recombinant protein [PMID 22332816]. Compared to its Arabidopsis ortholog AACT2, it has a 6-fold lower catalytic efficiency in vitro (kcat of 87 +/- 5 vs. 503 +/- 26 min -1) [PMID 22332816]. In Arabidopsis, acetoacetyl-CoA thiolases plays a major role in providing the necessary acetoacetyl-CoA for the cytosolic mevalonate pathway for isoprenoid production. However, given its higher catalytic efficiency and higher level of protein expression throughout much of the plant, AACT2 appears to be the dominant enzyme in vivo. Consistent with this hypothesis RNAi plants with reduced levels of AACT2 have root phytosterol profiles that differ both qualitatively and quantitatively from wild type plants and accompanying phenotypic abornmalities such as decreased cell number, decreased cell size, increased sterility, and reduced seed yield [PMID 22332816]. In addition, aact2 mutants have defects in embryogenesis and male gamete formation. Meanwhile, aact1 mutant plants appear normal and have no obvious aberrant phenotypes. AACT1 promoter GUS experiments suggest that AACT1 expression is likely highest in the vascular system of various organs [PMID 22332816].
- cerotoyl-CoA + phytosphingosine => N-(hexacosanoyl)-phytosphingosine + coenzyme A + H+ (EC 2.3.1.297; RXN-20398)
   enzyme: very-long-chain ceramide synthase, encoded by AT1G13580, AT1G26200, AT3G25540
- an acyl-CoA + sn-glycerol 3-phosphate => coenzyme A + a 2-acyl-sn-glycerol 3-phosphate (EC 2.3.1.198; RXN-13112)
   enzyme: Probable glycerol-3-phosphate acyltransferase 8, encoded by GPAT8 (AT4G00400); evidence: PMID 12897259. Note: Glycerol-3-phosphate acyltransferase (GPAT) catalyzes the acylation reaction at the sn-1 position of glycerol 3-phosphate. The plant cell contains three types of GPAT, which are located in the chloroplasts, mitochondria and cytoplasm. The enzyme in chloroplasts is soluble and uses acyl-(acyl-carrier protein) as the acyl donor, whereas the enzymes in the mitochondria and the cytoplasm are bound to membranes and use acyl-CoA as the acyl donor [PMID 7678766, 9370311]. Eight GPAT genes have been identified in Arabidopsis [PMID 12897259]. GPAT1 was shown to encode a mitochondrial enzyme [PMID 12897259]. GPAT4, GPAT5 and GPAT8 were shown to be essential for cutin biosynthesis [PMID 17259262, 17991776]. GPAT2, GPAT3, GPAT6 and GPAT7 have not been characterized yet. Double knockouts gpat4/gpat8 were strongly reduced in cutin and were less resistant to desiccation and to infection by fungus. They also showed striking defects in stomata structure. Overexpression of GPAT4 or GPAT8 in Arabidopsis increased the content of C16 and C18 cutin monomers in leaves and stems by 80%.
   enzyme: glycerol-3-phosphate 2-O-acyltransferase, encoded by GPAT6 (AT2G38110), GPAT4 (AT1G01610), AT3G11325
   enzyme: Glycerol-3-phosphate acyltransferase 5, encoded by AT3G11430
- 2 1-O-sinapoyl-β-D-glucose => 1,2-di-O-sinapoyl-β-D-glucose + D-glucopyranose (EC 2.3.1.103; 2.3.1.103-RXN)
   enzyme: sinapoylglucose--sinapoylglucose O-sinapoyltransferase, encoded by AT1G73290, AT1G73280, AT3G10450, AT3G12220, AT2G22960, AT1G73270, AT3G12240, AT3G12203, AT3G12230, AT2G22920, AT1G73310, AT2G22980, AT5G36180, AT1G73300, AT1G33540, AT2G22970
   enzyme: Serine carboxypeptidase-like 10, encoded by AT2G23000; evidence: PMID 15908604, 10948250, 17600138, 11830144, 15807784. Note: Five serine carboxypeptidase-like (SCPL) genes are arranged in tandem on chromosome 2 of Arabidopsis thaliana. The genes are highly similar, with any two of them being between 71% and 78% identical [PMID 15908604]. One of these genes (SNG1) was known to encode a sinapoylglucose:malate O-sinapoyltransferase [PMID 10948250]. A study of the other genes, utilizing several fast neutron-generated mutant plants, revealed that three of these genes (AT2G23000, AT2G23010 and AT2G22980) also encode sinapoyl-glucose-dependent acyltransferases [PMID 17600138]. A mutant named sng1-5 was shown to be affected in SNG1 and the gene immediately downstream (AT2G23000). When grown under conditions that induce anthocyanin accumulation, the mutant failed to produce any of the sinapoylated anthocyanins that are usually produced, including cyanidin 3-O-[6-O-(4-O-β-D-glucosyl-p-coumaroyl)-2-O-(2-O-sinapoyl-β-D-xylosyl)-β-D-glucosyl]-5-O-(6-O-malonyl-β-D-glucoside), the major anthocyanin in Arabidopsis [PMID 11830144]. Another mutant, named sng1-1, which was only defficient in SNG1, did produce these compounds. Since the only difference between the two mutants was the absence of AT2G23000 in sng1-5, these data suggest that AT2G23000 encodes a sinapoyl-β-D-glucose:anthocyanin sinapoyltransferase, an enzyme that is required for the synthesis of the sinapoylated anthocyanins in Arabidopsis [PMID 17600138]. The AT2G23000 gene was already suspected to have a role in anthocyanin biosynthesis since it is expressed in senescing leaves [PMID 15908604], a tissue that is frequently observed to accumulate anthocyanin pigments, and since it was shown to be up-regulated in the pap1-D (production of anthocyanin pigment 1-Dominant) mutant, which accumulates anthocyanins to abnormally high levels [PMID 15807784]. In a later study the various sgn1 mutants were stressed with high sucrose to induce anthocyanin biosynthesis. The sgn1-5 mutant was the only one that showed no accumulation of sinapoylated anthocyanins, indicating that At2g23000 indeed encodes the sinapoyl glucose: anthocyanin acyltransferase (SAT) responsible for the formation of -O-(2 [PMID 17600138].
   enzyme: Serine carboxypeptidase-like 8, encoded by AT2G22990
   enzyme: sinapoylglucose:sinapoylglucose sinapoylglucosetransferase, encoded by SCPL9 (AT2G23010)
- an [E1 NEDD8-activating enzyme]-S-[NEDD8 protein]-yl-L-cysteine + an [E2 NEDD8-conjugating enzyme]-L-cysteine => an [E1 NEDD8-activating enzyme]-L-cysteine + an [E2 NEDD8-conjugating enzyme]-S-[NEDD8-protein]-yl-L-cysteine (EC 2.3.2.34; RXN-18741)
   enzyme: E2 NEDD8-conjugating enzyme, encoded by AT2G18600, AT4G36800
- acetyl-CoA + an aliphatic α,ω-diamine => Aliphatic-N-Acetyl-Diamines + coenzyme A + H+ (EC 2.3.1.57; DIAMACTRANS-RXN)
   enzyme: diamine N-acetyltransferase, encoded by AT3G22560, AT2G32020, AT2G32030
   enzyme: L-ornithine N5-acetyltransferase NATA1, encoded by AT2G39030; evidence: PMID 21917546. Note: NATA1 is an ornithine Nδ-acetyltransferase based on the phenotype of nata1-1 mutants. They are unable to produce L-Nδ-acetylornithine, however, this activity is returned if NATA1 is over-expressed in the mutant background. Furthermore, expression of NATA1 also leads to the production of L-Nδ-acetylornithine in Nicotiana benthamiana [PMID 21917546]. NATA1 transcripts levels are elevated more than 20-fold 1.5 hours after treatment with the volatile phytohormone methyl jasmonate (MeJA). Within several days after the treatment, NATA1 levels fell to their initial levels. Accumulation of L-Nδ-acetylornithine appears to follow these changes in transcript level [PMID 21917546]. NATA1 transcript levels also increase in response to the phloem-feeding green peach aphid Myzus persicae. L-Nδ-acetylornithine, which can be detected in Arabidopsis phloem exudates, decreases the reproduction of this pest, suggesting that it may serve as a defense compound against this herbivorous insect. However, although increases in NATA1 expression and L-Nδ-acetylornithine levels are triggered by the feeding of two lepidopteran herbivores, Pieris rapae (white cabbage butterfly) and Plutella xylostella (diamondback moth), nata1-1 mutants do not cause altered growth of their caterpillars [PMID 21917546].
- UDP-N-acetyl-α-D-glucosamine + a (3R)-3-hydroxyacyl-[acyl-carrier protein] => UDP-3-O-[(3R)-3-hydroxyacyl]-N-acetyl-α-D-glucosamine + a soluble [acyl-carrier protein] (EC 2.3.1.129; RXN-22480)
   enzyme: acyl-[acyl-carrier-protein]--UDP-N-acetylglucosamine O-acyltransferase, encoded by AT4G29540
- an acyl-CoA + phytol => a fatty acid phytyl ester + coenzyme A (EC 2.3.1.314; RXN-24164)
   enzyme: phytol O-acyltransferase, encoded by AT1G54570, AT3G02030, AT3G26820, AT3G26840, AT5G41120, AT5G41130
- acetyl-CoA + an N-terminal-L-methionyl-L-phenylalanyl-[protein] => an N-terminal Nα-acetyl-L-methionyl-L-phenylalanyl-[protein] + coenzyme A + H+ (EC 2.3.1.256, 2.3.1.258; RXN-17856)
   enzyme: N-terminal methionine N(alpha)-acetyltransferase NatC, encoded by AT2G38130, AT2G11000
- lignoceroyl-CoA + phytosphingosine => N-(lignoceroyl)-phytosphingosine + coenzyme A + H+ (EC 2.3.1.297; RXN-20399)
   enzyme: very-long-chain ceramide synthase, encoded by AT1G13580, AT1G26200, AT3G25540
- an [E1 ubiquitin-activating enzyme]-S-ubiquitinyl-L-cysteine + an [E2 ubiquitin-conjugating enzyme]-L-cysteine => an [E1 ubiquitin-activating enzyme]-L-cysteine + an [E2 ubiquitin-conjugating enzyme]-S-ubiquitinyl-L-cysteine (EC 2.3.2.23; RXN-15556)
   enzyme: E2 ubiquitin-conjugating enzyme, encoded by AT5G41340, AT5G05080, AT1G45050, AT5G42990, AT5G50870, AT1G64230, AT4G27960, AT1G36340, AT1G78870, AT3G08700, AT1G17280, AT5G53300, AT1G50490, AT2G16740, AT1G75440, AT5G08730, AT3G13550, AT2G02760, AT3G24515, AT2G32790, AT1G63800, AT3G08690, AT4G36410, AT3G20060, AT5G59300, AT5G25760, AT1G14400, AT3G46460, AT2G46030, AT3G17000, AT5G56150, AT5G06460, AT3G55380, AT5G62540, AT3G57870, AT5G50430, AT5G41700, AT1G16890
- 1-O-sinapoyl-β-D-glucose + (S)-malate => sinapoyl-(S)-malate + D-glucopyranose (EC 2.3.1.92; 2.3.1.92-RXN)
   enzyme: sinapoylglucose:malate sinapoyltransferase, encoded by AT2G22990
- (E)-caffeoyl-CoA + L-quinate <=> chlorogenate + coenzyme A (EC 2.3.1.99; RXN-2622)
   enzyme: caffeoyl-CoA:quinate O-(hydroxycinnamoyl)transferase, encoded by AT5G48930
- an N-terminal-L-methionyl-L-aspartyl-[protein] + acetyl-CoA => an N-terminal-Nα-acetyl-L-methionyl-L-aspartyl-[protein] + coenzyme A + H+ (EC 2.3.1.254; RXN-17852)
   enzyme: N-terminal methionine N(alpha)-acetyltransferase NatB, encoded by AT1G03150, AT4G37580, AT2G30090
- H+ + pimeloyl-CoA + L-alanine => CO2 + coenzyme A + (8S)-8-amino-7-oxononanoate (EC 2.3.1.47; 7KAPSYN-RXN)
   enzyme: 8-amino-7-oxononanoate synthase, encoded by AtbioF (AT5G04620)
- a pimeloyl-[acp] + L-alanine + H+ => (8S)-8-amino-7-oxononanoate + CO2 + a soluble [acyl-carrier protein] (EC 2.3.1.47; RXN-11484)
   enzyme: 8-amino-7-oxononanoate synthase, encoded by AtbioF (AT5G04620)
- acetyl-CoA + an N-terminal-L-methionyl-L-leucyl-[protein] => an N-terminal Nα-acetyl-L-methionyl-L-leucyl-[protein] + coenzyme A + H+ (EC 2.3.1.256, 2.3.1.258; RXN-17854)
   enzyme: N-terminal methionine N(alpha)-acetyltransferase NatC, encoded by AT2G38130, AT2G11000
- an [E2 ubiquitin-conjugating enzyme]-S-ubiquitinyl-L-cysteine + a [protein]-L-cysteine => an [E2 ubiquitin-conjugating enzyme]-L-cysteine + a [protein]-S-ubiquitinyl-L-cysteine (EC 2.3.2.36; RXN-21857)
   enzyme: RING-type E3 ubiquitin transferase (cysteine targeting), encoded by AT1G79810
- an [E2 ubiquitin-conjugating enzyme]-S-ubiquitinyl-L-cysteine + a [protein]-L-lysine => an [E2 ubiquitin-conjugating enzyme]-L-cysteine + a [protein]-N6-monoubiquitinyl-L-lysine + H+ (EC 2.3.2.27; RXN-15561)
   enzyme: RING-type E3 ubiquitin transferase, encoded by AT4G19670, AT5G60170, AT4G11370, AT5G08139, AT4G14220, AT3G51325, AT1G12760, AT3G47180, AT3G25030, AT1G56040, AT1G15100, AT5G53910, AT1G65040, AT4G28370, AT2G44410, AT5G37250, AT3G12920, AT5G57750, AT5G02750, AT3G05870, AT3G45580, AT4G37890, AT1G27008, AT4G09130, AT2G42350, AT3G56580, AT4G15975, AT5G41440, AT2G46340, AT4G11110, AT1G33480, AT3G60080, AT4G33940, AT5G20570, AT1G60360, AT2G38195, AT3G20200, AT2G25360, AT4G19700, AT1G09060, AT3G01750, AT1G16760, AT2G02630, AT4G00070, AT5G45730, AT2G27430, AT2G26000, AT1G74620, AT2G33340, AT2G38185, AT3G43750, AT1G35183, AT5G52150, AT1G67180, AT5G58787, AT5G37280, AT5G06490, AT2G28540, AT1G66160, AT3G47550, AT2G31510, AT3G06140, AT5G59000, AT1G24580, AT3G46620, AT5G53110, AT5G47430, AT5G61550, AT5G15820, AT5G42200, AT3G61550, AT1G49850, AT5G13530, AT4G26580, AT5G47740, AT4G00335, AT5G14510, AT2G42360, AT2G22120, AT1G02610, AT5G56340, AT5G53360, AT1G67800, AT2G44950, AT5G63730, AT5G19420, AT1G04020, AT1G05890, AT1G27910, AT4G25160, AT1G68820, AT5G39550, AT2G23140, AT5G37930, AT3G07200, AT2G46494, AT5G03450, AT5G18320, AT5G37900, AT2G16090, AT5G64660, AT5G20310, AT3G61180, AT3G09770, AT1G23030, AT5G03200, AT2G31780, AT2G38000, AT1G23980, AT2G37580, AT3G48030, AT1G67856, AT1G52530, AT1G06770, AT3G10815, AT4G24015, AT4G36550, AT1G68940, AT5G05810, AT5G26150, AT1G74370, AT5G03750, AT5G65200, AT1G49230, AT3G05200, AT5G41350, AT4G13490, AT5G19430, AT1G21651, AT5G50900, AT2G32950, AT1G76410, AT5G36001, AT1G79380, AT2G18670, AT2G37950, AT3G01400, AT1G11020, AT1G15165, AT2G12290, AT1G47570, AT5G01520, AT4G28890, AT2G38220, AT3G19950, AT5G12310, AT1G79110, AT4G03965, AT4G05350, AT1G14260, AT1G01670, AT2G30580, AT1G02670, AT5G65920, AT2G35930, AT1G78940, AT1G57820, AT5G01160, AT5G63760, AT2G38970, AT2G27270, AT5G05530, AT4G27880, AT4G18600, AT4G25230, AT1G53490, AT1G05120, AT3G13430, AT3G53410, AT5G37230, AT5G09630, AT3G15070, AT1G15590, AT1G53090, AT2G31760, AT1G35625, AT2G40640, AT2G46160, AT3G45540, AT1G62370, AT2G38920, AT1G64230, AT2G35420, AT2G44330, AT3G20010, AT1G08315, AT1G55250, AT1G36950, AT2G40770, AT3G49060, AT1G73760, AT5G02310, AT1G71980, AT1G61620, AT3G54850, AT1G28040, AT2G47700, AT1G22670, AT5G18650, AT1G66630, AT1G77830, AT3G43180, AT5G52140, AT2G02960, AT5G12000, AT3G19910, AT2G25410, AT1G70910, AT3G23060, AT5G22920, AT4G10160, AT1G24545, AT5G64920, AT4G12210, AT2G29840, AT5G14420, AT5G01070, AT1G72200, AT1G18760, AT1G73950, AT1G24440, AT1G60190, AT2G31770, AT2G03000, AT1G44010, AT4G34040, AT1G22510, AT3G02340, AT1G32340, AT3G27330, AT5G25560, AT2G01080, AT5G07270, AT2G47090, AT2G41980, AT1G54150, AT5G41450, AT2G37150, AT5G24870, AT1G01680, AT1G05880, AT3G16090, AT5G18760, AT5G57740, AT3G54460, AT4G17245, AT5G42940, AT3G19140, AT4G40070, AT1G51930, AT2G13895, AT3G02290, AT5G62800, AT2G40830, AT3G61790, AT1G80400, AT3G15354, AT2G04235, AT5G67340, AT5G01830, AT5G43420, AT4G32670, AT1G23180, AT2G46493, AT5G01980, AT3G14320, AT3G02840, AT2G22010, AT5G51270, AT2G02640, AT3G58040, AT1G10560, AT5G37270, AT3G01650, AT5G61560, AT3G55530, AT4G12140, AT5G47610, AT3G05545, AT5G51170, AT5G35380, AT5G60580, AT5G15790, AT2G44578, AT1G49210, AT4G35480, AT4G12710, AT1G63900, AT3G18773, AT5G49665, AT5G55970, AT5G43200, AT3G20395, AT2G38840, AT2G28290, AT4G16490, AT3G03550, AT5G05280, AT3G09760, AT5G05130, AT4G09560, AT2G28830, AT1G10650, AT1G14200, AT1G57800, AT3G23280, AT3G06330, AT5G08730, AT2G35000, AT5G42340, AT1G17970, AT5G05230, AT5G15440, AT3G28620, AT3G47160, AT1G20823, AT3G19895, AT3G19380, AT4G08590, AT2G27950, AT2G17350, AT1G32361, AT3G18290, AT1G74770, AT5G01450, AT1G66610, AT4G17680, AT1G69085, AT2G15530, AT1G50410, AT5G66160, AT3G10910, AT4G21350, AT1G78420, AT5G23110, AT1G01660, AT5G37490, AT1G29340, AT1G76390, AT5G60710, AT1G66050, AT5G17600, AT2G42030, AT1G24330, AT4G09120, AT5G10650, AT1G61140, AT4G01270, AT2G25130, AT2G35910, AT1G58037, AT3G62690, AT3G54790, AT2G44581, AT3G30460, AT5G62910, AT5G45100, AT3G48070, AT5G45290, AT4G31450, AT5G01960, AT4G14365, AT1G72310, AT3G55070, AT3G26250, AT4G37880, AT5G65683, AT1G50350, AT1G03770, AT2G39720, AT3G24800, AT5G66200, AT2G45920, AT5G48655, AT2G45530, AT2G24370, AT3G26550, AT5G43530, AT3G47990, AT5G05910, AT3G54780, AT1G04790, AT5G58680, AT1G68070, AT2G19660, AT3G61410, AT5G37870, AT4G32600, AT4G18110, AT2G20030, AT1G19310, AT3G20170, AT1G71020, AT3G16600, AT1G66650, AT2G27160, AT2G15260, AT5G37910, AT5G01880, AT4G38140, AT3G11840, AT1G74870, AT1G66040, AT4G09110, AT1G18660, AT5G05830, AT1G66450, AT2G17450, AT2G26350, AT1G26800, AT5G21140, AT3G15740, AT1G30860, AT2G01150, AT4G35070, AT2G47560, AT3G08505, AT3G52250, AT3G49810, AT1G75400, AT1G53190, AT4G23450, AT3G07120, AT1G17145, AT5G22000, AT5G19080, AT3G52450, AT4G20160, AT1G21650, AT5G58580, AT3G60300, AT1G32740, AT2G20650, AT5G51450, AT3G45460, AT2G46495, AT4G10150, AT3G16720, AT5G63750, AT5G37890, AT3G47820, AT5G65740, AT1G74990, AT3G26730, AT1G49220, AT5G38895, AT5G04460, AT1G08050, AT5G65500, AT1G56030, AT3G61460, AT4G33565, AT5G67530, AT2G07020, AT1G72220, AT4G11680, AT5G57035, AT3G03440, AT5G18340, AT4G17410, AT2G34990, AT5G46210, AT1G49780, AT4G12190, AT3G43430, AT5G22750, AT3G60220, AT1G18770, AT1G59560, AT1G63170, AT4G17920, AT4G12150, AT1G18910, AT4G31230, AT1G45976, AT5G37200, AT5G10380, AT4G30400, AT1G68180, AT1G03365, AT3G46910, AT3G18710, AT1G21960, AT4G24204, AT3G63530, AT2G27940, AT3G45630, AT5G62560, AT1G35630, AT5G20910, AT5G59550, AT5G54990, AT1G66660, AT3G18930, AT2G23780, AT5G38070, AT1G72175, AT4G28270, AT1G15625, AT5G18330, AT3G58030, AT1G01830, AT1G18780, AT2G34200, AT3G46510, AT2G39810, AT1G11100, AT5G63970, AT1G35330, AT5G60820, AT5G44280, AT5G46650, AT3G13228, AT1G53010, AT1G45180, AT2G28920, AT1G66620, AT2G18650, AT2G45910, AT2G01275, AT2G22680, AT2G34000, AT4G09100, AT4G34100, AT5G67120, AT2G42160, AT1G22500, AT2G28840, AT1G49200, AT3G62240, AT5G27420, AT1G50440, AT4G17905, AT3G14970, AT1G14688, AT4G22250, AT4G21070, AT2G01735, AT1G18470, AT2G15580, AT1G02860, AT3G62970, AT4G37110, AT1G19680, AT4G13100, AT3G60966, AT1G67530, AT2G19410, AT3G05250, AT4G11360, AT3G47020, AT4G26400, AT2G21500, AT3G07360, AT2G45460, AT4G39140, AT3G07370, AT5G07040, AT5G20885, AT1G53820, AT2G02680, AT5G40250, AT4G30370, AT1G04360, AT3G11110, AT2G39100, AT3G14250, AT5G09800, AT1G55530, AT2G45720, AT5G52155, AT4G03510, AT5G11550, AT5G11620, AT1G20780, AT1G72760, AT5G47050, AT1G57730, AT5G58410, AT1G04510, AT1G13195, AT1G61350, AT5G41430, AT5G07225, AT5G03180, AT5G40140, AT3G61390, AT4G02075, AT1G17540, AT4G31890, AT2G22690, AT1G16710, AT3G42830, AT4G27470, AT1G60610, AT5G15400, AT5G62460
- an [E2 ubiquitin-conjugating enzyme]-S-ubiquitinyl-L-cysteine + a [protein]-L-lysine => an [E2 ubiquitin-conjugating enzyme]-L-cysteine + a [protein]-N6-monoubiquitinyl-L-lysine + H+ (EC 2.3.2.31; RXN-19355)
   enzyme: RBR-type E3 ubiquitin transferase, encoded by AT4G19670, AT3G45580, AT3G45525, AT5G37560, AT2G25360, AT3G43750, AT3G45560, AT2G31510, AT3G27720, AT2G25370, AT5G63730, AT1G05890, AT3G53690, AT5G07640, AT2G16090, AT2G21420, AT2G31780, AT1G65430, AT5G63760, AT2G26130, AT2G19610, AT2G31760, AT3G45540, AT3G26240, AT3G43180, AT2G31770, AT1G32340, AT1G05880, AT3G27710, AT2G16520, AT2G26135, AT5G08730, AT3G45490, AT2G39720, AT3G45500, AT5G63740, AT3G45570, AT3G45510, AT3G45460, AT5G63750, AT3G45470, AT3G45480, AT3G45555, AT5G60250, AT3G14250, AT4G34370, AT2G43261
- 1-O-sinapoyl-β-D-glucose + cyanidin 3-O-[6-O-(4-O-β-D-glucosyl-p-coumaroyl)-2-O-(β-D-xylosyl)-β-D-glucosyl]-5-O-(6-O-malonyl-β-D-glucoside) => cyanidin 3-O-[6-O-(4-O-β-D-glucosyl-p-coumaroyl)-2-O-(2-O-sinapoyl-β-D-xylosyl)-β-D-glucosyl]-5-O-(6-O-malonyl-β-D-glucoside) + D-glucopyranose (EC 2.3.1; RXN-14355)
   enzyme: cyanidin 3-O-[6-O-(4-O-β-D-glucosyl-p-coumaroyl)-2-O-(2-O-sinapoyl-β-D-xylosyl)-β-D-glucosyl]-5-O-(6-O-malonyl-β-D-glucoside) synthase, encoded by AT2G23000; evidence: PMID 15908604, 10948250, 17600138, 11830144, 15807784. Note: Five serine carboxypeptidase-like (SCPL) genes are arranged in tandem on chromosome 2 of Arabidopsis thaliana. The genes are highly similar, with any two of them being between 71% and 78% identical [PMID 15908604]. One of these genes (SNG1) was known to encode a sinapoylglucose:malate O-sinapoyltransferase [PMID 10948250]. A study of the other genes, utilizing several fast neutron-generated mutant plants, revealed that three of these genes (AT2G23000, AT2G23010 and AT2G22980) also encode sinapoyl-glucose-dependent acyltransferases [PMID 17600138]. A mutant named sng1-5 was shown to be affected in SNG1 and the gene immediately downstream (AT2G23000). When grown under conditions that induce anthocyanin accumulation, the mutant failed to produce any of the sinapoylated anthocyanins that are usually produced, including cyanidin 3-O-[6-O-(4-O-β-D-glucosyl-p-coumaroyl)-2-O-(2-O-sinapoyl-β-D-xylosyl)-β-D-glucosyl]-5-O-(6-O-malonyl-β-D-glucoside), the major anthocyanin in Arabidopsis [PMID 11830144]. Another mutant, named sng1-1, which was only defficient in SNG1, did produce these compounds. Since the only difference between the two mutants was the absence of AT2G23000 in sng1-5, these data suggest that AT2G23000 encodes a sinapoyl-β-D-glucose:anthocyanin sinapoyltransferase, an enzyme that is required for the synthesis of the sinapoylated anthocyanins in Arabidopsis [PMID 17600138]. The AT2G23000 gene was already suspected to have a role in anthocyanin biosynthesis since it is expressed in senescing leaves [PMID 15908604], a tissue that is frequently observed to accumulate anthocyanin pigments, and since it was shown to be up-regulated in the pap1-D (production of anthocyanin pigment 1-Dominant) mutant, which accumulates anthocyanins to abnormally high levels [PMID 15807784]. In a later study the various sgn1 mutants were stressed with high sucrose to induce anthocyanin biosynthesis. The sgn1-5 mutant was the only one that showed no accumulation of sinapoylated anthocyanins, indicating that At2g23000 indeed encodes the sinapoyl glucose: anthocyanin acyltransferase (SAT) responsible for the formation of -O-(2 [PMID 17600138].
   enzyme: enzyme, encoded by AT3G12240, AT3G12230
